Cytochrome P450 1A1 (CYP1A1, UniProt P04798)

Organism: Homo sapiens
Cofactors: Heme
EC: 1.14.14.1

Function
Cytochromes P450 are a group of heme-thiolate monooxygenases. In liver microsomes, this enzyme is involved in an NADPH-dependent electron transport pathway. It oxidizes a variety of structurally unrelated compounds, including steroids, fatty acids, and xenobiotics.

Reactions catalysed
Melatonin + Oxygen + Reduced flavoprotein => 6-Hydroxymelatonin + Water + Oxidized flavoprotein
Estrone + Hydrogen Ion + Oxygen + NADH => 2-Hydroxyestrone + NAD + Water